EC 3.1.3.93: L-galactose 1-phosphate phosphatase (BRENDA)
KEGG pathways: Ascorbate and aldarate metabolism; Biosynthesis of secondary metabolites; Glycolysis / Gluconeogenesis; Inositol phosphate metabolism; Microbial metabolism in diverse environments; Streptomycin biosynthesis
MetaCyc pathways: L-ascorbate biosynthesis I (plants, L-galactose pathway); glucose and glucose-1-phosphate degradation; myo-inositol biosynthesis; phytate degradation I
BRENDA pathways: ascorbate metabolism; myo-inositol biosynthesis

Conklin, P.L.; Gatzek, S.; Wheeler, G.L.; Dowdle, J.; Raymond, M.J.; Rolinski, S.; Isupov, M.; Littlechild, J.A.; Smirnoff, N. Arabidopsis thaliana VTC4 encodes L-galactose-1-P phosphatase, a plant ascorbic acid biosynthetic enzyme (2006), J. Biol. Chem., 281, 15662-15670.
Organisms: Arabidopsis thaliana
Protein: VTC4 (Q9M8S8)
Function: physiological function (a homozygous T-DNA insertion line, which lacks a functional At3g02870 gene product, is ascorbate-deficient and deficient in L-Gal-1-phosphate phosphatase activity. The significantly lower ascorbate and perturbed L-Gal metabolism in the mutant indicate that L-Gal-1-phosphate phosphatase plays a role in plant ascorbate biosynthesis)
Variants: P92L (mutant shows decreased ascorbate synthesis. The mutation is predicted to disrupt the positioning of catalytic amino acid residues within the active site. Accordingly, L-Gal-1-phoshate phosphatase activity in the mutant is about 50% of wild-type plants. In addition, mutant plants incorporate significantly more radiolabelfrom [2-3H]Man into L-galactosyl residues suggesting that the mutation increases the availability of GDP-L-Gal for polysaccharide synthesis)
Names used: At3g02870 (locus name); VTC4

Torabinejad, J.; Donahue, J.L.; Gunesekera, B.N.; Allen-Daniels, M.J.; Gillaspy, G.E. VTC4 is a bifunctional enzyme that affects myoinositol and ascorbate biosynthesis in plants (2009), Plant Physiol., 150, 951-961.
Organisms: Arabidopsis thaliana
Protein: VTC4 (Q9M8S8) (bifunctional L-galactose 1-phosphate phosphatase/myo-inositol monophosphatase)
Substrates and products: alpha-D-glucose 1-phosphate + H2O -> alpha-D-glucose + phosphate (19% of the activity with myo-inositol); beta-L-galactose 1-phosphate + H2O -> L-galactose + phosphate (166-240% of the activity with myo-inositol); D-galactose 1-phosphate + H2O -> D-galactose + phosphate (16.6% of the activity with myo-inositol); D-inositol 3-phosphate + H2O -> D-inositol + phosphate; glycerol 2-phosphate + H2O -> glycerol + phosphate (52% of the activity with myo-inositol); Fru 1-phosphate, Fru 1,6-bisphosphate, Glc 6-phosphate, D-alpha-glycerophosphate, sorbitol 6-phosphate, and myo-inositol 2-V show little to no hydrolysis in assays; myo-inositol 1-phosphate + H2O -> myo-inositol + phosphate
Metals and ions: Mg2+ (about 3fold activation, optimum concentration 3-4 mM)
Inhibitors (-): D-inositol 3-phosphate (substrate inhibition above 0.7 mM)
KM: 0.107 mM for beta-L-galactose 1-phosphate (pH 7.5, 22°C); 0.191 mM for D-inositol 3-phosphate (pH 7.5, 22°C)
Function: physiological function (knockout lines of isoform VTC4 exhibit small perturbations in abscisic acid, salt, and cold responses. Less myo-inositol and ascorbate accumulate in these mutants)
Subunits: x * 39700, SDS-PAGE, x * 33100, calculated
Molecular weight: 33100 Da (x * 39700, SDS-PAGE, x * 33100, calculated); 39700 Da (x * 39700, SDS-PAGE, x * 33100, calculated)
pH optimum: 7.5
Names used: VTC4

Laing, W.A.; Bulley, S.; Wright, M.; Cooney, J.; Jensen, D.; Barraclough, D.; MacRae, E. A highly specific L-galactose-1-phosphate phosphatase on the path to ascorbate biosynthesis (2004), Proc. Natl. Acad. Sci. USA, 101, 16976-16981.
Organisms: Actinidia deliciosa, Arabidopsis thaliana, Arabidopsis thaliana Columbia-1, Actinidia deliciosa A. Chev.
Protein: Q5U789 [Actinidia deliciosa]; VTC4 (Q9M8S8) [Arabidopsis thaliana, Arabidopsis thaliana Columbia-1]
Substrates and products: beta-L-galactose 1-phosphate + H2O -> L-galactose + phosphate (highly specific for beta-L-galactose 1-phosphate) [Arabidopsis thaliana, Actinidia deliciosa, Arabidopsis thaliana Columbia-1, Actinidia deliciosa A. Chev.]
Metals and ions: Mg2+ (absolutely dependent on Mg2+. K1 value: 0.016 mM) [Arabidopsis thaliana]; Mg2+ (completely dependent on Mg2+ for activity, Ka-value: 0.2 mM) [Actinidia deliciosa]
Inhibitors (-): EDTA (no activity is found in the presence of 0.2 mM EDTA without added Mg2+, native enzyme) [Actinidia deliciosa]; LiCl (inhibition of recombinant enzyme) [Actinidia deliciosa]; Mg2+ (above 2 mM, native enzyme) [Actinidia deliciosa]; Mg2+ [Arabidopsis thaliana]
Ki: 0.6 mM for Mg2+ (pH 7.0, 30°C, inhibition of native enzyme) [Actinidia deliciosa]; 0.62 mM for Mg2+ (pH 7.0, 30°C) [Arabidopsis thaliana]; 3.7 mM for LiCl (pH 7.0, 30°C, inhibition of recombinant enzyme) [Actinidia deliciosa]
KM: 0.01 mM for beta-L-galactose 1-phosphate (pH 7.0, 30°C, 1.8 mM Mg2+, native enzyme) [Actinidia deliciosa]; 0.022 mM for beta-L-galactose 1-phosphate (pH 7.0, 30°C, 4.8 mM Mg2+) [Actinidia deliciosa]; 0.044 mM for beta-L-galactose 1-phosphate (pH 7.0, 30°C, 2 mM Mg2+) [Arabidopsis thaliana]; 0.15 mM for beta-L-galactose 1-phosphate (pH 7.0, 30°C, recombinant enzyme) [Actinidia deliciosa]
Source tissue: fruit [Actinidia deliciosa]; shoot [Arabidopsis thaliana]
Subunits: x * 29121, calculated from sequence [Arabidopsis thaliana]; dimer (2 * 29226, calculated from sequence) [Actinidia deliciosa]
Molecular weight: 29121 Da (x * 29121, calculated from sequence) [Arabidopsis thaliana]; 29226 Da (2 * 29226, calculated from sequence) [Actinidia deliciosa]; 65000 Da (gel filtration, native enzyme) [Actinidia deliciosa]
pH optimum: 6.8-7 (at 2 mM MgCl2 and 0.5 mM L-galactose 1-phosphate) [Arabidopsis thaliana]; 7 [Actinidia deliciosa]
pH range: 6.5-7.8 (pH 6.5: about 70% of maximal activity, pH 7.8: about 0% of maximal activity) [Actinidia deliciosa]
pI: 5.01 (calculated from sequence) [Arabidopsis thaliana]
Cloning: expression in Escherichia coli [Actinidia deliciosa]
Names used: At3g02870 [Arabidopsis thaliana]; IMPL2 (gene name, ambiguous) [Actinidia deliciosa]; L-Gal-1-P phosphatase [Arabidopsis thaliana, Actinidia deliciosa]; L-Gal-1-Pase [Actinidia deliciosa]; VTC4 (gene name, ambiguous) [Arabidopsis thaliana, Actinidia deliciosa]

Sakamoto, S.; Fujikawa, Y.; Tanaka, N.; Esaka, M. Molecular cloning and characterization of L-galactose-1-phosphate phosphatase from tobacco (Nicotiana tabacum) (2012), Biosci. Biotechnol. Biochem., 76, 1155-1162.
Organisms: Nicotiana tabacum
Protein: B3GK03
Substrates and products: beta-L-galactose 1-phosphate + H2O -> L-galactose + phosphate; myo-inositol 1-phosphate + H2O -> myo-inositol + phosphate (9% of the activity with beta-L-galactose)
Metals and ions: Mg2+ (required)
Inhibitors (-): Ca2+; Li+
Specific activity: 37.6 µmol/min/mg (pH 7.5, 30°C)
Function: physiological function (the ascorbic acid contents of enzyme overexpression lines are higher than those of controls)
Expression: mRNA and protein expression are clearly correlated with L-ascorbic acid contents of cells during culture
Localisation: cytosol; nucleus
Subunits: x * 58000, SDS-PAGE, fusion proein with glutathione S-transferase
Molecular weight: 58000 Da (x * 58000, SDS-PAGE, fusion proein with glutathione S-transferase)
pH optimum: 7.5

Castro, J.; Cobos, M.; Maddox, J.; Iman, S.; Egoavil, A.; Torres, J.; Gutierrez, F. Gene expression and enzyme activities of the D-mannose/L-galactose pathway influence L-ascorbic acid content in Myrciaria dubia (2015), Biol. Plant., 59, 783-787 .
Organisms: Myrciaria dubia
Natural substrates and products: beta-L-galactose 1-phosphate + H2O -> L-galactose + phosphate
Source tissue: fruit; leaf
Names used: GPP; L-galactose-1-phosphate phosphatase

Zhang, G.Y.; Liu, R.R.; Zhang, C.Q.; Tang, K.X.; Sun, M.F.; Yan, G.H.; Liu, Q.Q. Manipulation of the rice L-galactose pathway evaluation of the effects of transgene overexpression on ascorbate accumulation and abiotic stress tolerance (2015), PLoS ONE, 10, e0125870 .
Organisms: Oryza sativa
Natural substrates and products: beta-L-galactose 1-phosphate + H2O -> L-galactose + phosphate
Function: metabolism (enzyme overexpression leads to a greater increase in rice ascorbic acid levels)
Source tissue: endosperm; leaf; leaf sheath; root; stem
Names used: GPP; L-galactose-1-phosphate phosphatase

Koukounaras, A.; Mellidou, I.; Patelou, E.; Kostas, S.; Shukla, V.; Engineer, C.; Papaefthimiou, D.; Amari, F.; Chatzopoulos, D.; Mattoo, A.K.; Kanellis, A.K. Over-expression of GGP1 and GPP genes enhances ascorbate content and nutritional quality of tomato (2022), Plant Physiol. Biochem., 193, 124-138.
Organisms: Solanum lycopersicum
Protein: cv. Ailsa Craig
Natural substrates and products: beta-L-galactose 1-phosphate + H2O -> L-galactose + phosphate
Function: physiological function (the enzyme is related to the L-ascorbic acid metabolism)
Source tissue: fruit; leaf
Cloning: overexpression in T4 lines overexpressing the enzyme (GPP) under the PPC2 promoter
Names used: GPP